MNXR159488: Metabolism (Formation/Degradation) of LysCysHis

Reaction: L-histidine (MNXM1107769) + L-lysine (MNXM1364268) + L-cysteine (MNXM738068) = Lysyl-Cysteinyl-Histidine (MNXM744782) + 2 H2O (WATER)
Mass and charge balanced.
Compounds:
- L-histidine (MNXM1107769; chebi:57595), C6H9N3O2, charge 0, SMILES [NH3+][C@@H](CC1=CNC=N1)C(=O)[O-]
- L-lysine (MNXM1364268; chebi:32551), C6H15N2O2, charge 1, SMILES [NH3+]CCCC[C@H]([NH3+])C(=O)[O-]
- L-cysteine (MNXM738068; chebi:35235), C3H7NO2S, charge 0, SMILES [NH3+][C@@H](CS)C(=O)[O-]
- Lysyl-Cysteinyl-Histidine (MNXM744782; biggM:lyscyshis), C15H27N6O4S, charge 1, SMILES N[C@H](CCCC[NH3+])C(=O)N[C@@H](CS)C(=O)N[C@H](CC1=CNC=N1)C(=O)O
- H2O (WATER; mnx:WATER), H2O, charge 0, SMILES [H]O[H]

The same reaction in each source database:
- BiGG LYSCYSHISr (Metabolism (Formation/Degradation) of LysCysHis): L-Cysteine + L-Histidine + L-Lysine = 2 H2O H2O + Lysyl-Cysteinyl-Histidine
- VMH LYSCYSHISr: 2 Water + Lysyl-Cysteinyl-Histidine => L-cysteine + L-lysine + L-histidine
